RpoH regulon
Desulfovibrio desulfuricans subsp. desulfuricans str. ATCC 27774, RegPrecise 3

Biological process: Heat shock response
Effector: Heat shock
Regulator family: Sigma70
Regulator locus tag: Ddes_1443
Regulog: RpoH - Desulfovibrionales
Regulator type: Transcription factor
Size: 3 genes in 2 operons
Method: comparative genomics reconstruction; positions are relative to the first gene's start codon

Regulated operons:
- clpP-clpX. Site: CCCGAAA-(11)-GCCGAT at -159 (score 5.4). Genes: clpP (Ddes_0691): ATP-dependent Clp protease proteolytic subunit (EC 3.4.21.92); clpX (Ddes_0692): ATP-dependent Clp protease, ATP-binding subunit ClpX.
- rpoZ. Site: CTTGACA-(12)-GCCTAT at -180 (score 6.8). Genes: rpoZ (Ddes_2161): DNA-directed RNA polymerase omega subunit (EC 2.7.7.6).
